Methoxychlor
KEGG compound C11043

Properties
Formula: C16H15Cl3O2
Exact mass: 344.0138
Mol weight: 345.64

Classification
Endocrine disrupting compounds > Pesticides and herbicides > Organochlorine pesticides
Pesticides > Pesticides > Insecticides > Organochlorine insecticides

Cross-references
CAS: 72-43-5
PubChem: 13226
NIKKAJI: J2.377I
